MNXR206512: reaction in the MetaNetX namespace

Reaction: 1-phosphatidyl-1D-myo-inositol 5-phosphate(3-) (MNXM1560360) + phosphate (MNXM9) = phosphatidylinositol 4,5-bisphosphate (MNXM1560694) + H2O (WATER)
Mass and charge balanced.

The same reaction in each source database:
- VMH RE1447M: Water + phosphatidylinositol 4,5-bisphosphate => hydrogenphosphate + 1-phosphatidyl-1D-myo-inositol 5-phosphate(3-)
